Organism: Homo sapiens

Regulation collected from pathway and interaction resources:
- [this gene product] ([this gene product]) activates [this gene product] [DEPOD, HINT, HPRD, NetPath, SPIKE; PMID 19396163, 18992256, 20305656, 20694007, 22940584, 22962028, 24591642, 26095357, 27572260, 29156132, 30100357, 31548429, 32975518, 35830882, 36261419, 36450254, 37002212, 11588169, 19651774, 17008050]
- PPP1R8 (Nuclear inhibitor of protein phosphatase 1) inhibits [this gene product] [DIP, HINT, HPRD, HuRI, IntAct, LMPID, Lit-BM-17, SIGNOR, SPIKE; PMID 22940584, 10637318, 12788942, 18842582, 25593058, 28330616, 33961781, 15231748, 22365833, 32296183, 12657641, 20044954, 9353294, 20516061, 20671031, 26186194, 27173435, 1322907, 16189514]
- CDK2 (Cyclin-dependent kinase 2) inhibits [this gene product] [BEL-Large-Corpus, HPRD, Lit-BM-17, NetworKIN, PhosphoSite, RLIMS-P, SIGNOR, SPIKE, Sparser, iPTMnet, phosphoELM; PMID 10880350, 12202491, 17570479, 18088087, 9122166, 97225924, 17274640, 14715909, 15212693, 16550609, 30661852, 17145710]
- LMTK2 (Serine/threonine-protein kinase LMTK2) activates (majority of sources) or inhibits [this gene product] [HINT, HPRD, Lit-BM-17, PhosphoSite, SIGNOR, SPIKE, SignaLink3, iPTMnet, phosphoELM; PMID 12393858, 28065597, 12202491, 16785988, 17202132, 17283141, 18250156, 24120663, 29764992, 35081344, 23331499]
- PPP1R2 (Protein phosphatase inhibitor 2) inhibits [this gene product] [DIP, HINT, HPRD, IntAct, LMPID, Lit-BM-17, SIGNOR; PMID 20826336, 10807923, 22321011, 25593058, 28330616, 33961781, 16428298, 26186194, 27173435, 18250156]
- CDK1 (Cyclin-dependent kinase 1) inhibits [this gene product] [HPRD, Kinexus, Lit-BM-17, PhosphoSite, SIGNOR, SPIKE, iPTMnet, phosphoELM; PMID 10880350, 12202491, 18088087, 9122166, 97225924, 17274640, 17145710]
- PPP1R1B (Protein phosphatase 1 regulatory subunit 1B) inhibits [this gene product] [HPRD, KEGG, LMPID, NetPath, SIGNOR, SPIKE, Wang; PMID 9108011, 10075680, 16428298, 19651774, 10604473, 11440854]
- SHOC2 (Leucine-rich repeat protein SHOC-2) activates [this gene product] [HINT, SIGNOR; PMID 33961781, 35830882, 35831509, 36175670, 16630891]
- ZFYVE9 (Zinc finger FYVE domain-containing protein 9) inhibits [this gene product] [HINT, HPRD, IntAct, Lit-BM-17, SPIKE, Wang; PMID 22321011, 33961781, 15231748, 26186194, 16189514]
- AKT1 (RAC-alpha serine/threonine-protein kinase) acts on [this gene product] [HINT, HPRD, PhosphoSite, iPTMnet, phosphoELM; PMID 11278544, 14645548, 20186153]
- CDK5 (Cyclin-dependent kinase 5) inhibits [this gene product] [HPRD, Kinexus, PhosphoSite, SIGNOR, iPTMnet, phosphoELM; PMID 9122166, 12202491, 17202132]
- NEK2 (Serine/threonine-protein kinase Nek2) acts on [this gene product] [HINT, HPRD, LMPID, PhosphoPoint; PMID 10880350, 12221103, 22321011]
- PHACTR1 (Phosphatase and actin regulator 1) activates [this gene product] [HINT, HPRD, Lit-BM-17, SIGNOR; PMID 15107502, 32975518, 21939755]
- CDK4 (Cyclin-dependent kinase 4) acts on [this gene product] [HPRD, Lit-BM-17, PhosphoSite, SPIKE, phosphoELM; PMID 17274640, 17145710]
- MAP3K3 (Mitogen-activated protein kinase kinase kinase 3) acts on [this gene product] [PhosphoPoint, SPIKE; PMID 14743216, 17145710]
- SMAD7 (SMAD family member 7) activates [this gene product] [SIGNOR, SignaLink3, Wang; PMID 16571110, 23331499]
- AURKA (Aurora kinase A) acts on [this gene product] [HPRD, PhosphoPoint; PMID 11551964]
- EIF2AK2 (Interferon-induced, double-stranded RNA-activated protein kinase) acts on [this gene product] [HPRD, PhosphoPoint; PMID 12138106]
- MAPK1 (Mitogen-activated protein kinase 1) acts on [this gene product] [HPRD, PhosphoPoint; PMID 12624094]
- MAPK3 (Mitogen-activated protein kinase 3) acts on [this gene product] [HPRD, PhosphoPoint; PMID 12624094]
- PPP1R14A (Protein phosphatase 1 regulatory subunit 14A) inhibits [this gene product] [SPIKE; PMID 15124925]
- PPP1R1A (Protein phosphatase 1 regulatory subunit 1A) inhibits [this gene product] [KEGG, LMPID; PMID 8611507]
- PPP1R1C (Protein phosphatase 1 regulatory subunit 1C) inhibits [this gene product] [SIGNOR; PMID 18310074]
- PRKCA (Protein kinase C alpha type) acts on [this gene product] [Kinexus; PMID 9399575]
- PRKCD (Protein kinase C delta type) acts on [this gene product] [HPRD, PhosphoPoint; PMID 11959144]
- ROCK1 (Rho-associated protein kinase 1) inhibits [this gene product] [SPIKE, Wang; PMID 19306866]
- Signalling regulators without a cited paper, each acts on [this gene product]: CDK10, CDK11B, CDK12, CDK13, CDK16, CDK17, CDK18, CDK19, CDK20, CDK3, CDK6, CDK7, CDK8, CDK9 [HPRD, PhosphoSite, phosphoELM]; TGFBR1, TGFBR2 [PhosphoPoint, Wang]
- Signalling regulators without a cited paper, each activates [this gene product]: PRKCE [KEGG, Wang]; RASSF3, RASSF5, RPS6KA6 [KEGG]
- Signalling regulators without a cited paper, each inhibits [this gene product]: ROCK2 [Wang]
- hsa-miR-125b targets the mRNA of [this gene product] [miRTarBase, miRecords; PMID 21935352, 25001178, 25240408]
- Dephosphorylation at Thr320 by [this gene product] [DEPOD; PMID 19396163]
- Phosphorylation at Thr320 by CDK2 [BEL-Large-Corpus, KEA, PhosphoSite, RLIMS-P, SIGNOR, Sparser; PMID 10880350, 12202491, 17570479, 18088087, 9122166, 97225924, 14715909, 15212693, 16550609, 30661852]; CDK1 [KEA, PhosphoSite, SIGNOR, phosphoELM; PMID 10880350, 12202491, 18088087, 9122166, 97225924]; CDK5 [KEA, PhosphoSite, SIGNOR; PMID 9122166, 12202491, 17202132]; LMTK2 [PhosphoSite, SIGNOR; PMID 12393858]; AKT1 [PhosphoSite]
- Phosphorylation at Ser325 by PRKCA [KEA; PMID 9399575]
- Phosphorylation at Thr331 by CDK1 [HPRD, PhosphoSite, phosphoELM]; CDK5 [HPRD, PhosphoSite, phosphoELM]; CDK2 [HPRD, PhosphoSite, phosphoELM]; LMTK2 [HPRD, PhosphoSite, phosphoELM]; AKT1 [HPRD, PhosphoSite, phosphoELM]; CDK3 [HPRD, PhosphoSite, phosphoELM]; CDK10 [HPRD, PhosphoSite, phosphoELM]; CDK4 [HPRD, PhosphoSite, phosphoELM]; CDK6 [HPRD, PhosphoSite, phosphoELM]; CDK7 [HPRD, PhosphoSite, phosphoELM]; CDK8 [HPRD, PhosphoSite, phosphoELM]; CDK19 [HPRD, PhosphoSite, phosphoELM]; CDK11B [HPRD, PhosphoSite, phosphoELM]; CDK9 [HPRD, PhosphoSite, phosphoELM]; CDK13 [HPRD, PhosphoSite, phosphoELM]; CDK12 [HPRD, PhosphoSite, phosphoELM]; CDK16 [HPRD, PhosphoSite, phosphoELM]; CDK17 [HPRD, PhosphoSite, phosphoELM]; CDK18 [HPRD, PhosphoSite, phosphoELM]; CDK20 [HPRD, PhosphoSite, phosphoELM]
- Binding partners, no direction known: AATK [HINT, IntAct, Lit-BM-17; PMID 22321011, 25852190, 28065597]; AKAP1 [HPRD, LMPID; PMID 10995432]; AKAP11 [BioGRID, HPRD; PMID 10209101]; AKAP9 [HPRD, Wang; PMID 10358086]; APAF1 [HPRD, InnateDB, Lit-BM-17, SPIKE; PMID 17274640, 17145710]; AR [BioGRID, NetPath; PMID 26847655, 28062857, 19622840]; ATM [Lit-BM-17, SPIKE; PMID 17274640, 17145710]; AURKB [Lit-BM-17, SPIKE; PMID 17274640, 17145710]; BAX [HPRD, InnateDB; PMID 17274640]; BCL2 [HINT, HPRD, Lit-BM-17, SPIKE; PMID 11390485, 17274640, 17145710]; BCL2L1 [HINT, HPRD, Lit-BM-17, SPIKE; PMID 12115603, 17274640, 17145710]; CDC5L [HINT, HPRD; PMID 20467437, 22940584, 10827081]; CDH1 [HPRD, InnateDB, Lit-BM-17, SPIKE; PMID 17274640, 25468996, 17145710]; CNST [HINT, IntAct, Lit-BM-17; PMID 19389623, 22321011, 33961781, 26186194]; CSRNP1 [HINT, HuRI, IntAct, Lit-BM-17; PMID 22321011, 33961781, 25416956, 32296183, 26186194]; CSRNP2 [HINT, HPRD, HuRI, IntAct, Lit-BM-17, SPIKE; PMID 19389623, 33961781, 15231748, 25416956, 32296183, 26186194, 16189514]; CUL1 [HPRD, SPIKE; PMID 17274640, 17145710]; HEYL [HPRD, SPIKE; PMID 15231748, 16189514]; KIF18A [HINT, HPRD, IntAct, Lit-BM-17, SPIKE; PMID 33961781, 15231748, 26186194, 27173435]; KNL1 [HINT, HPRD, IntAct, Lit-BM-17, SPIKE; PMID 19389623, 30100357, 33961781, 15231748, 26186194]; LRRK2 [IntAct, Lit-BM-17; PMID 23937259]; MAX [Lit-BM-17, SPIKE; PMID 17274640, 17145710]; MPHOSPH10 [HINT, SPIKE; PMID 19389623, 29764992, 15231748]; NOM1 [HPRD, SPIKE; PMID 15231748]; PHACTR3 [HINT, HPRD, Lit-BM-17; PMID 12925532, 22321011, 28330616, 15231748]; PLCL2 [HINT, HPRD, IntAct, Lit-BM-17, SPIKE; PMID 33961781, 15231748, 26186194, 16189514]; PPP1R10 [HINT, HPRD, IntAct, LMPID, Lit-BM-17, SPIKE; PMID 10637318, 12574161, 12914669, 20516061, 28330616, 33961781, 9461602, 15231748, 26186194]; PPP1R11 [HINT, HPRD; PMID 28330616, 33961781, 37002212, 38042495, 9843442]; PPP1R13B [HINT, HPRD, HuRI, IntAct, Lit-BM-17, SPIKE; PMID 21998301, 22321011, 23088536, 24366813, 28330616, 33961781, 15231748, 32296183, 26186194]; PPP1R13L [HINT, HPRD, IntAct, LMPID, Lit-BM-17; PMID 21998301, 22321011, 23088536, 28330616, 31402222, 33961781, 15231748, 26186194, 27173435]
- Binding partners, no direction known: PPP1R15A [BioGRID, HINT, HPRD, IntAct, Lit-BM-17, SPIKE, Wang; PMID 39459161, 26095357, 26100893, 29109149, 15231748, 12016208, 12724406, 16189514]; PPP1R15B [HINT, HPRD, IntAct, Lit-BM-17, SPIKE; PMID 21382349, 22321011, 28330616, 15231748]; PPP1R18 [HINT, HPRD, IntAct, Lit-BM-17; PMID 17374523, 22321011, 25593058, 28330616, 33961781, 26186194]; PPP1R26 [HINT, SPIKE; PMID 19389623, 15231748]; PPP1R27 [HINT, HuRI, IntAct; PMID 19389623, 32296183]; PPP1R2C [HPRD, HuRI; PMID 11076525]; PPP1R37 [HINT, IntAct, Lit-BM-17; PMID 19389623, 28330616, 33961781, 15231748, 26186194]; PPP1R3B [HINT, HPRD, HuRI, IntAct, Lit-BM-17, SPIKE; PMID 33961781, 15231748, 32296183, 26186194]; PPP1R3C [HINT, HuRI, IntAct, Lit-BM-17; PMID 22321011, 28330616, 36261419, 32296183]; PPP1R3D [HINT, IntAct, Lit-BM-17; PMID 22321011, 28330616, 33961781, 26186194]; PPP1R3E [HINT, Lit-BM-17; PMID 22321011, 28330616]; PPP1R7 [HINT, IntAct; PMID 25593058, 28330616, 31548429, 33961781, 38042495]; PPP1R9A [HINT, HPRD; PMID 10504266, 12052877, 20305656, 28330616, 33961781]; PPP1R9B [HINT, HPRD, IntAct, LMPID, Lit-BM-17, SPIKE; PMID 10194355, 20305656, 22321011, 25593058, 25785436, 28330616, 33961781, 15231748, 9275233, 19094064, 26186194]; PTEN [HPRD, InnateDB, Lit-BM-17, SPIKE; PMID 17274640, 17145710]; RANBP9 [HINT, Lit-BM-17; PMID 21382349, 22321011]; RIF1 [HINT, IntAct, Lit-BM-17; PMID 22321011, 28330616, 29764992, 33961781, 26186194, 27173435]; RRP1B [HINT, IntAct; PMID 10637318, 19389623, 20926688, 29764992, 36450254]; SAXO4 [HINT, IntAct; PMID 19389623, 21382349]; SH2D4A [HINT, IntAct; PMID 19389623, 33961781]; SH3RF2 [HINT, IntAct, Lit-BM-17; PMID 19389623, 19945436, 22321011]; SKP1 [HINT, HPRD, IntAct, Lit-BM-17, SPIKE; PMID 17274640, 38057879, 17145710]; SNCAIP [HINT, Lit-BM-17; PMID 22321011, 24902662]; SPRED1 [HINT, HPRD, IntAct, Lit-BM-17, SPIKE; PMID 19389623, 22321011, 15231748]; STAM [HPRD, SPIKE; PMID 15231748, 16189514]; STAU1 [HINT, HPRD, Lit-BM-17, SPIKE; PMID 22321011, 12065664, 15231748, 15303970]; SYTL2 [HINT, HPRD, SPIKE; PMID 19389623, 15231748, 16189514]; TP53BP2 [HINT, HPRD, HuRI, IntAct, LMPID, Lit-BM-17, SPIKE; PMID 21998301, 22321011, 23088536, 24366813, 28330616, 30770806, 33961781, 15231748, 8549741, 9155014, 21189257, 26186194, 16713569]; TPRN [HINT, HPRD, IntAct, Lit-BM-17, SPIKE; PMID 22321011, 28330616, 33961781, 15231748, 32296183, 26186194]; TUSC3 [HPRD, SPIKE; PMID 15231748, 16189514]
- Binding partners, no direction known: WBP11 [HINT, IntAct, Lit-BM-17; PMID 22321011, 33961781, 22365833, 26186194, 27173435]; YLPM1 [HINT, HPRD, IntAct, Lit-BM-17; PMID 22321011, 28330616, 33961781, 15231748, 26186194]; ZFYVE16 [HINT, HPRD, IntAct, Lit-BM-17, SPIKE; PMID 33961781, 15231748, 26186194, 16189514]

Intercellular roles and location: intracellular
SIGNOR pathways: Dopaminergic Synapse; Noonan syndrome
NetPath pathways: Androgen receptor (AR); Tumor necrosis factor (TNF) alpha; Wnt
SignaLink pathways: TGF

Target: PPP1CA
Identifier: P62136
Protein name: Serine/threonine-protein phosphatase PP1-alpha catalytic subunit